Caption: The engineered pathway for piceatannol and pterostilbene from glucose in Y. lipolytica. PEP, phosphoenolpyruvate; E4P, derythrose-4-phosphate; DAHP, 3-deoxy-d-arabino-heptulosonic acid 7-phosphate; Tyr, tyrosine; PPP, pentose phosphate pathway; EMP, glycolysis
Paper: Integrated protein and metabolic engineering enable high-yield biosynthesis of resveratrol derivatives in Yarrowia lipolytica. Yuanqing Wu, et al. Synth Syst Biotechnol. 2025 Dec;10(4). PMC12767179, F1
Pathway figure: Engineered pathway for piceatannol and pterostilbene from glucose in Y
